SWI5 regulon
Saccharomyces cerevisiae S288c, YEASTRACT+

Systematic name: YDR146C
Product: DNA-binding transcription factor SWI5
Targets: 530 genes: 240 with DNA binding evidence, 317 with expression evidence, 27 with both
Sign: positive means that the factor raises the gene's expression

DNA footprinting (direct evidence; McBride 1999, PMID 10409653). Strain W303. Condition: Exponential-phase cells cultivated in synthetic growth medium. Genes positively regulated (5):
HO, PCL9, RME1, CDC6, SIC1

ChIP (direct evidence; Madhani 1999, PMID 10535956). Strain S288c. Condition: Exponential phase cells cultivated in YPD growth medium (60 minutes after cell-cycle synchronization). Genes bound (11):
AMN1, PCL2, SCW11, DSE2, BAR1, CDC6, ASH1, PIR1, NCW2, EGT2, NIS1

ChIP (direct evidence; Madhani 1999, PMID 10535956). Strain S288c. Condition: Synchronized cells at G1 phase. Genes bound (2):
HO, CTS1

ChIP (direct evidence; Madhani 1999, PMID 10535956). Strain S288c. Condition: Exponential phase cells cultivated in YPD growth medium (15 minutes after cell-cycle synchronization). Genes bound (1):
PCL9

ChIP (direct evidence; Madhani 1999, PMID 10535956). Strain S288c. Condition: Exponential phase cells cultivated in YPD growth medium (40 minutes after cell-cycle synchronization). Genes bound (6):
DSE1, BUD9, FAA3, REE1, SIC1, DSE4

ChIP (direct evidence; Madhani 1999, PMID 10535956). Strain S288c. Condition: Exponential phase cells cultivated in YPD growth medium (30 minutes after cell-cycle synchronization). Genes bound (1):
DSE3

ChIP (direct evidence; Madhani 1999, PMID 10535956). Strain S288c. Condition: Exponential phase cells cultivated in YPD growth medium (0 minutes after cell-cycle synchronization). Genes bound (1):
AIM44

ChIP (direct evidence; Madhani 1999, PMID 10535956). Strain S288c. Condition: Exponential phase cells cultivated in YPD growth medium (25 minutes after cell-cycle synchronization). Genes bound (1):
PRY3

Chip-on-chip (direct evidence; Simon 2001, PMID 11572776). Strain S288c. Genes bound (2):
YRF1-1, TSL1

ChIP (direct evidence; Voth 2007, PMID 17898805). Strain S288c. Genes bound (7):
AMN1, PST1, SCW11, ASH1, SIC1, EGT2, DSE4

Chip-on-chip (direct evidence; Voth 2007, PMID 17898805). Strain S288c. Genes bound (11):
HO, PCL9, DSE1, BUD9, DSE2, REE1, PIR1, CTS1, AIM44, ISR1, PRY3

ChIP (direct evidence; Di Talia 2009, PMID 19841732). Strain W303. Condition: Nitrogen-limiting (45 g/L glucose, 1 g/L (NH4)2SO4, 5.3 g/L K2SO4, 3 KH2PO4, 0.5 g/L MgSO4.7H2O, 0.0045 g/L ZnSO4.7H2O). Genes bound (1):
CLN3

ChIP (direct evidence; Takahata 2011, PMID 21840992). Strain S288c. Condition: YPD medium; mid-log phase. Genes bound (2):
HO, PIR1

ChIP (direct evidence; Yarrington 2020, PMID 32327563). Strain W303. Condition: Synchronized growing cells (GALp::CDC20 strain grown at 25. in yeast extract and peptone medium containing 2% galactose and 2% raffinose). Genes bound (1):
HO

ChEC-seq (direct evidence; Lupo 2021, PMID 33609368). Strain BY4743. Condition: YPD medium. Genes bound (5):
DSE1, SCW11, CTS1, EGT2, DSE4

ChIP (direct evidence; PMID 39285615). Strain W303-1a. Condition: SC medium (cell cycle). Genes bound (2):
PCL2, SRL3

DNA footprinting (direct evidence; Dohrmann 1996, PMID 8657150). Strain S288c. Condition: in vitro. Genes bound (1):
HO

Chip-on-chip (direct evidence; Simon 2001, PMID 11572776). Strain S288c. Condition: YPD medium; mid-log phase. Genes bound (48):
ICS2, AMN1, PCL9, PCL2, PST1, YEL077C, BEM2, YER189W, YRF1-2, YFL065C, YFL064C, SCW11, BUD9, PIL1, YHB1, YRF1-3, YIL177C, PCL7, FAA3, YJL225C, HSP150, ASH1, PIR1, PIR3, GAT3,
SIC1, NCW2, CTS1, EXG1, YLR462W, YLR463C, YLR464W, YLR465C, YRF1-4, YRF1-5, YML133C, YRF1-6, MDJ2, EGT2, CHS1, MFA2, YRF1-7, AIM44, YBL113C, YBL112C, YBL111C, TEC1, PRY3

Chip-on-chip (direct evidence; Lee 2002, PMID 12399584). Strain S288c. Condition: YPD medium; mid-log phase. Genes bound (163):
FLO9, ICS2, AMN1, VBA3, HO, GCS1, SHS1, WHI4, HBT1, AIT1, PCL9, DLD1, PAR32, VCX1, PCL2, YDL118W, IWR1, TSR1, GPR1, YDL034W, YDL032W, CDC34, PST1, YOS9, FOB1,
YDR112W, CPR1, HXT3, YDR543C, YEL077C, ICP55, YER079W, ECM32, YER189W, YRF1-2, YFL067W, YFL064C, COS4, FRS2, GAT1, HSP12, IGD1, RPL2A, SHE10, OST5, YGL140C, FLC3, YGL108C, SCW11, KSS1,
BUD9, PIL1, CRH1, PHO81, YHB1, PUP2, ENO1, COS6, OCA5, OTU2, MSR1, FUR1, YHR138C, PTH1, YIL174W, TAO3, MET18, MMF1, PCL7, FAA3, URM1, AIM21, DJP1, YJL225C, PIR5,
HSP150, VPS55, TAH11, MGM101, MTR2, ASH1, PIR1, PIR3, PRI2, YLL067C, AYT1, YLR012C, GAT3, MLO50, BOS1, SIC1, YLR162W, NCW2, ENT2, HRD3, CLB4, DBP9, CTS1, CIS1, LSM3,
MRPL4, COS3, YML131W, PGA3, GTR1, CTK3, BUL2, CUE4, TSL1, TAF13, ERG29, YMR135W-A, GAT2, PAH1, GTO3, HOR7, TPS3, YMR262W, YNL338W, YNL337W, COS1, DDI2, MDJ2, EGT2, BNI1,
BSC4, ZWF1, LAP3, KEX2, YNL193W, CHS1, CBK1, YNL146W, TPM1, YNL033W, TIM23, RCF2, GAS5, RUP1, SFL1, GPN2, DSE3, PUT4, YRF1-7, RVB2, AIM44, TGS1, MNN9, SMX3, DPM1,
GDH3, FUN26, LDS1, PSK1, YBL109W, YBL108W, ALG14, UBC4, SCP160, PRY3, YAR009C, YLR035C-A, YNCC0008W

Chip-on-chip (direct evidence; Harbison 2004, PMID 15343339). Strain S288c. Condition: YPD medium; mid-log phase. Genes bound (118):
AMN1, GCS1, SHS1, WHI4, HBT1, PCL9, DLD1, PAR32, PCL2, HEM25, CYK3, IWR1, YDL114W, GPR1, YDL032W, PRP9, YDR112W, HXT3, NCB2, UTP5, YDR543C, YEL077C, ICP55, YER079W, YER189W,
YRF1-2, YFL065C, YFL064C, YFL063W, FRS2, GAT1, IGD1, RPL2A, VID30, OST5, MTC3, YGL140C, FLC3, YGL108C, SCW11, BUD9, ERG25, PIL1, CRH1, ENO1, YRF1-3, YHR138C, VTH1, TAO3, MET18,
MMF1, PCL7, FAA3, DJP1, YJL225C, LAA1, PIR5, HSP150, VPS55, MTR2, ASH1, PIR1, PIR3, LOT6, YLR012C, GAT3, SEN2, NCW2, HRD3, CTS1, CIS1, RPL31B, GAG1, MRPL4, YML131W,
PGA3, BUL2, YMR135W-A, PAH1, YMR172C-A, DDR48, YMR173W-A, HOR7, TPS3, YMR262W, COS1, DDI2, MDJ2, EGT2, PFA3, YNL324W, BNI1, BSC4, ZWF1, KEX2, CHS1, MFA2, TPM1, NIS1, RUP1,
SFL1, DFR1, YRF1-7, AIM44, TGS1, MNN9, DPM1, FUN26, LDS1, PSK1, YBL108W, ALG14, YBR071W, SCP160, PRY3, YAR009C, YER138C, YLR035C-A

Chip-on-chip (direct evidence; Workman 2006, PMID 16709784). Strain S288c. Genes bound (37):
ICS2, AMN1, GCS1, SHS1, HBT1, ICP55, YER079W, IGD1, VID30, YGL108C, CRH1, PUP2, ENO1, MMF1, PCL7, DJP1, PIR5, HSP150, PIR1, PIR3, YLL066C, MLO50, BOS1, SIC1, NCW2,
HRD3, MRPL4, MDJ2, EGT2, CHS1, TPM1, NIS1, AIM44, TGS1, CLN3, AST1, YER078W-A

ChIP-exo (direct evidence; Rossi 2021, PMID 33692541). Strain BY4741. Condition: YPD medium, 25.C. Genes bound (42):
TEF2, ICS2, AMN1, PCL9, GAL3, SNQ2, PST1, API2, SNA2, MIT1, BRP1, KSS1, BUD9, CRH1, CDC6, HSP150, MTR2, ASH1, PIR1, MLO50, EMA19, BOS1, SIC1, CCW12, HOG1,
NCW2, NMT1, CTS1, YLR287C, YMR122C, NCW1, PEX6, CHS1, DSE4, DSE3, AIM44, TGS1, CYC3, YDR524C-B, YLR285C-A, YJL077W-B, YJL077W-A

Northern blot - wt vs TF mutant (indirect evidence; Pan 2000, PMID 11046133). Strain MLY40a. Condition: Exponential-phase cells cultivated in nitrogen limited growth medium to induce pseudohyphal differentiation. Genes positively regulated (2):
CTS1, EGT2

Northern blot - wt vs TF mutant (indirect evidence; Doolin 2001, PMID 11309124). Strain H9. Condition: Cells grown in YPD media to mid-logarithmic phase. Genes positively regulated (9):
AMN1, PST1, CDC6, HSP150, PIR1, NIS1, YNL046W, DSE3, AIM44

Northern blot - wt vs TF mutant (indirect evidence; Doolin 2001, PMID 11309124). Strain H9. Condition: Cells grown in YPD media to mid-logarithmic phase. Genes negatively regulated (4):
DSE1, SCW11, DSE2, CTS1

Northern blot - wt vs TF mutant (indirect evidence; Frenz 2001, PMID 11713667). Strain S288c. Condition: alfa-factor synchronized cells. Genes positively regulated (1):
RME1

Northern blot - wt vs TF mutant (indirect evidence; Frenz 2001, PMID 11713667). Strain S288c. Condition: cells in telophase. Genes positively regulated (2):
CTS1, CLN2

lacZ - wt vs TF mutant (indirect evidence; Gardocki 2005, PMID 15755922). Strain S288c. Condition: SC medium; mid-log phase. Genes positively regulated (1):
PIS1

lacZ - wt vs TF mutant (indirect evidence; Dohrmann 1992, PMID 1730413). Strain S288c. Condition: YPD medium; mid-log phase. Genes positively regulated (1):
HO

Microarray analysis - wt vs TF mutant (indirect evidence; Reimand 2010, PMID 20385592). Strain S288c. Condition: YPD medium; mid-log phase. Genes negatively regulated (1):
ABP140

Western blot - wt vs TF mutant (indirect evidence; Cocklin 2011, PMID 21196523). Strain S288c. Condition: YPD medium; mid-log phase. Genes positively regulated (1):
SIC1

RT-PCR - wt vs TF mutant (indirect evidence; Parnell 2014, PMID 25352596). Strain S288c. Condition: SC medium. Genes positively regulated (5):
HO, PST1, ASH1, PIR1, EGT2

RT-PCR - wt vs TF mutant (indirect evidence; Yarrington 2016, PMID 26627840). Strain S288c. Condition: logarithmically growing cells. Genes positively regulated (1):
HO

RT-PCR - wt vs TF mutant (indirect evidence; Bernard 2015, PMID 26649943). Strain S288c. Condition: Nitrogen starvation. Genes positively regulated (1):
ATG1

Gene overexpression (indirect evidence; Wu 2016, PMID 26975390). Strain S288c. Condition: YPD. Genes positively regulated (2):
RPS4A, CTS1

RT-PCR - wt vs. TF mutant (indirect evidence; Parnell 2019, PMID 31167839). Strain W303. Condition: YPA ( 2% dextrose), 30.C. Genes positively regulated (1):
HO

RT-PCR - wt vs. TF mutant (indirect evidence; Yarrington 2020, PMID 32327563). Strain W303. Condition: YPD medium 30.C. Genes positively regulated (1):
HO

Northern blot - wt vs TF mutant (indirect evidence; Breeden 1987, PMID 3542227). Strain G45. Condition: YPD. Genes positively regulated (1):
HO

RT-PCR - wt vs TF mutant (indirect evidence; PMID 39285615). Strain W303-1a. Condition: SC medium (cell cycle). Genes positively regulated (1):
SRL3

Beta-gal - wt vs TF mutant (indirect evidence; PMID 39285615). Strain W303-1a. Condition: SC medium (cell cycle). Genes positively regulated (1):
SRL3

Northern blot - wt vs TF mutant (indirect evidence; Piatti 1995, PMID 7641697). Strain S288c. Condition: YPD medium; mid-log phase. Genes positively regulated (1):
CDC6

Northern blot - wt vs TF mutant (indirect evidence; Bobola 1996, PMID 8625408). Strain S288c. Condition: YPD medium; mid-log phase. Genes positively regulated (1):
ASH1

lacZ - wt vs TF mutant (indirect evidence; Dohrmann 1996, PMID 8657150). Strain S288c. Condition: SC medium; mid-log phase. Genes positively regulated (1):
CTS1

Northern blot - wt vs TF mutant (indirect evidence; Kovacech 1996, PMID 8668141). Strain S288c. Condition: YPD medium; mid-log phase. Genes positively regulated (1):
EGT2

Northern blot - wt vs TF mutant (indirect evidence; Knapp 1996, PMID 8816483). Strain S288c. Condition: YEP 2% raffinose. Genes positively regulated (1):
SIC1

 (Knapp 1996, PMID 8816483). Strain S288c. Genes regulated, sign not stated (1):
CTS1

Northern blot - wt vs TF mutant (indirect evidence; Toone 1995, PMID 8846775). Strain W303. Condition: YPD. Genes positively regulated (2):
RME1, CTS1

Northern blot - wt vs TF mutant (indirect evidence; Toyn 1997, PMID 9017392). Strain S288c. Condition: 5h growth after 2% galactose was added to log phase cultures growing in YP raffinose in a CLB2-overexpressing strain (cells arrested at telophase). Genes positively regulated (1):
SIC1

Northern blot - wt vs TF mutant (indirect evidence; Aerne 1998, PMID 9529390). Strain S288c. Condition: YPD medium; mid-log phase. Genes positively regulated (3):
PCL9, PCL2, SIC1

Northern blot - wt vs TF mutant (indirect evidence; Tennyson 1998, PMID 9593297). Strain S288c. Condition: Cultures were grown in YPD at 30ºC until reaching an OD600 of 0.3, at which point a log-phase cell sample was collected. The mating pheromone a-factor was then added to the remainder of the culture to a ?nal concentration of 5mM. The culture was grown at 30ºC for 2 h and 45 min, by which time a majority of the cells had arrested in G1 phase. The a-factor was removed by washing the cells in col. Genes positively regulated (1):
PCL9

Microarray analysis - WT vs TF Deletion (indirect evidence; Reimand 2010, PMID 20385592). Strain BY4741; S288C; R1158. Condition: Standard YPD conditions Dataset ewxtracted from The Longhorn Array Database (LAD). Transcription factor gene deletion. Genes positively regulated (171):
VID24, TEF2, ADH5, YBR178W, GDT1, PGI1, TSC10, HMLALPHA1, YCL065W, APA1, FUS1, LEU2, NFS1, PGK1, YCR013C, ELO2, MATALPHA1, SOL2, PTC6, ABP1, MPH2, AAD4, GDH2, YDL211C, PCL9,
PHO2, SNU23, PSA1, YDL041W, SLM3, SED1, SWF1, TAF12, NUP42, MRP20, SAM2, URA3, ACA1, MAM1, OXA1, PDA1, TUB2, SAD1, YFR006W, FAR7, DUG1, COS12, ZRT1, HAP2, VRG4,
SDT1, YGL199C, USE1, MF(ALPHA)2, YGL039W, ERG4, YGR025W, IMO32, RME1, TWF1, YGR137W, CBF2, YIP1, CRH1, TDH3, SLI1, DIE2, ENO1, YGR273C, CWC22, SCW4, BGL2, ZUO1, PAU13, YLF2,
STE20, THR1, EPT1, CHS7, DSE2, ENO2, YIL163C, PRM5, LYS1, YJL206C, AIM23, SAG1, APL1, TDH2, CAL4, YJR020W, ADO1, ABM1, TDA4, STE24, BAT2, MIA40, STE3, YKL177W, TEF4,
IXR1, LAC1, YKR012C, PRY2, UTH1, PTR2, AFB1, YLR041W, ERG3, SAM1, HMX1, YLR269C, GCD7, YLR302C, MET17, EST2, MID2, YLR339C, RPP0, ELO3, MRPL4, DAT1, MRPS8, KRE1, TOS6,
PRM1, CWC25, NNR1, YNL058C, YNL057W, POR1, LAP2, PUB1, AGA1, ADH1, RPL3, PFY1, LSC1, YOR170W, MCT1, WTM2, SRL1, YOR248W, PYK2, MEK1, FIT2, ERR1, ERR2, YPL229W, MF(ALPHA)1,
SSU1, DIG1, TIP41, MDM36, CTR1, BET2, AOS1, RPC82, YPR196W, FUN26, CYS3, PRM9, IPP1, CDS1, RPL4A, TIP1, TDH1, YGR109W-A, YIL171W, LYS21, MIP6

Microarray analysis - WT vs TF Deletion (indirect evidence; Reimand 2010, PMID 20385592). Strain BY4741; S288C; R1158. Condition: Standard YPD conditions Dataset ewxtracted from The Longhorn Array Database (LAD). Transcription factor gene deletion. Genes negatively regulated (123):
BUD3, HMRA1, YCR097W-A, RPL35A, RPL41A, RPL35B, RPL41B, RPP1A, RPL31A, RPS29B, USO1, EMC10, TIM11, LSM6, RPS17B, MFA1, MNN1, SBH2, ALD5, RPL23B, LSM5, STE2, BUD27, RPL29, YGL102C,
AGA2, RPL24A, LEU1, RPL26B, ACB1, SPT4, YGR064W, RPS23A, RPL24B, TRX2, TAF1, PXR1, TIM10, RPL27A, RPS27B, CUP1-1, NOP10, SPL2, RPL42B, RPC10, BAT1, RRT14, RPS24B, EMC5, BAR1,
BUD19, ISY1, RPL43B, TIM8, YJR146W, URA1, STE6, ELF1, RPS27A, OAC1, RPS21A, PRP16, TRX1, BUD28, RPL37A, TOP3, TMA7, RPS30A, RPS25B, GAS2, RPL26A, DIC1, YLR349W, RPS29A, URA4,
RPN13, TAF8, PML39, ATP18, SPC2, IOC4, YMR046W-A, TVP18, SDD2, RPL36A, RPS10B, TIF11, ATX1, SUI1, RPL42A, YNL150W, PGA2, LSM7, YNL146W, TOM7, HHF2, NOP8, RIB4, RPL25, MDH2,
ZEO1, ATP19, HSP10, TOM6, OST2, RPS30B, TOA1, RPB10, YOR225W, ISU2, RPL33B, PUS7, RBL2, RPS10A, SNX3, GDH1, DAP1, RPL33A, RPL43A, FCY1, YBL062W, LSM2, HHF1
